Caption: The design pathway for novel dihydropyrazole derivatives containing benzo oxygen heterocycle and sulfonamide moieties.
Paper: Dihydropyrazole Derivatives Containing Benzo Oxygen Heterocycle and Sulfonamide Moieties Selectively and Potently Inhibit COX-2: Design, Synthesis, and Anti-Colon Cancer Activity Evaluation. Xiao-Qiang Yan, et al. Molecules. 2019 May;24(9):1685. PMC6539903, Figure 1
Pathway figure: The design pathway for novel dihydropyrazole derivatives containing benzo oxygen heterocycle and sulfonamide moieties
